Protein: Parp1 (poly (ADP-ribose) polymerase family, member 1)
Species: Mus musculus
Database: PhosphoSitePlus regulatory sites
Protein type: DNA repair, damage; EC 2.4.2.30; Nuclear envelope; Nuclear receptor co-regulator; Nucleolus; Transferase
UniProt: Q3TF18

Modified sites with a known effect (1):
- Y829 phosphorylation: HATTHNAyDLEVIDI | domain PARP | function: activity, induced | process: transcription, induced; signaling pathway regulation | note: regulates LPS-induced inflammation; PARP1-NFKB pathway regulation | PMID 31399520
